Candidate Caenorhabditis elegans genes, from OCR of the figure and alias matching: gsa-1, goa-1, egl-30, acy-4, inx-14, inx-22

Caption: A model for the control of oocyte meiotic maturation by Gαs-adenylate cyclase signaling in the gonadal sheath cells. MSP is proposed to trigger Gαs-adenylate cyclase signaling resulting in PKA activation. Based on genetic epistasis analysis, Gαs-adenylate cyclase signaling is proposed to antagonize at least two pathways that inhibit meiotic maturation, one involving the germline innexins INX-14 and INX-22, and an uncharacterized pathway defined by mutations (X?) that suppress acy-4(lf) (S.K., J.A.G. and D.G., unpublished). See text for details.
Paper: Somatic cAMP signaling regulates MSP-dependent oocyte growth and meiotic  maturation in C. elegans. J. Amaranath Govindan, et al. Development. 2009 Jul 1;136(13):2211-2221. PMC2729340, F6
Pathway figure: A model for the control of oocyte meiotic maturation by  GAs-adenylate cyclase signaling in the gonadal sheath  cells
